Signaling by EGFR in Cancer

Organism: Homo sapiens
Source: Reactome R-HSA-1643713

Parent pathway: Diseases of signal transduction by growth factor receptors and second messengers
Child pathways:
- Signaling by Ligand-Responsive EGFR Variants in Cancer
- Signaling by EGFRvIII in Cancer
- Signaling by Overexpressed Wild-Type EGFR in Cancer

The pathway "Signaling by EGFR in Cancer" shows signaling by constitutively active EGFR cancer variants in the context of "Signaling by EGFR", allowing users to compare cancer events with the wild-type EGFR events. Red lines emphasize cancer related events and physical entities, while wild-type entities and events are shaded. Please refer to "Signaling by Ligand-Responsive EGFR Variants in Cancer", "Signaling by EGFRvIII in Cancer" and "Signaling by Overexpressed Wild-Type EGFR in Cancer" for detailed pathway summations.

Members (sub-pathways included) (26): 6882, AREG, BTC, CBL, CDC37, EGF, EGFR, EPGN, EREG, GAB1, GRB2, HBEGF, HRAS, HSP90AA1, KRAS, NRAS, PIK3CA, PIK3R1, PLCG1, RPS27A, SHC1, SOS1, TGFA, UBA52, UBB, UBC